A KEGG ortholog group

Pathways
- Plant-pathogen interaction (map04626)

This ortholog is RPM1-interacting protein 4.
KEGG ortholog K13456
Symbol: RIN4

Genes in model organisms
- Arabidopsis thaliana (thale cress): RIN4
- Oryza sativa japonica (Japanese rice): 4334782, 4335624, 4346097, 9268959

References
- Mackey D et al. RIN4 interacts with Pseudomonas syringae type III effector molecules and is required for RPM1-mediated resistance in Arabidopsis. Cell 108:743-54 (2002) doi:10.1016/S0092-8674(02)00661-X
